A drug

Properties
  Formula: C21H28O3
  Exact mass: 328.2038
  Mol weight: 328.44

Efficacy
  Insecticide

The drug described above: Pyrethrin I
KEGG drug D08452
Also called: Bubil (TN)

Comment
  Pyrethroid (pyrethrin derivative)
  Same as: C07594

Cross-references
  CAS: 121-21-1
  PubChem: 96025138
  ChEBI: 27815
  LigandBox: D08452
